Smarcc2: innate immunity interactions
Curated in InnateDB. Organism: Mus musculus.

Complex of 20 interactors (physical association). pull down, B cell, B-lymphoma cell line, PMID 21186367
Ifng interacts with Smarcc2 (physical association; Ifng dna). chromatin immunoprecipitation assays, T cell, spleen, PMID 17583733
Tet2 interacts with Smarcc2 (physical association). coimmunoprecipitation, dendritic cell, bone marrow, PMID 26287468